Compound: Bacteriochlorophyll d
KEGG compound C18162

## Properties
- Formula: C45H50MgN4O4(R1)(R2)

## Reactions
- Bacteriochlorophyllide d + trans,trans-Farnesyl diphosphate <=> Bacteriochlorophyll d + Diphosphate (R09065, EC 2.5.1.-)

## Pathways
- Porphyrin metabolism (map00860)
- Biosynthesis of secondary metabolites (map01110)

## Comment
- Generic compound in reaction hierarchy
- R1 = ethyl or propyl or isobutyl or neopentyl
- R2 = methyl or ethyl

## Cross-references
- PubChem: 96024378
